One subsystem of Curated model of A. baumannii ATCC 19606 (BioModels MODEL2406250008), a genome-scale metabolic model of Acinetobacter baumannii ATCC 19606 = CIP 70.34 = JCM 6841: 1 reaction and 3 genes.

1. UDP-glucose 4-epimerase, EC 5.1.3.2
   UDP-glucose ⇌ UDP-alpha-D-galactose  (cytoplasm)
   Genes: PROKKA_01039 or PROKKA_02634 or PROKKA_00985

Subsystem: Galactose metabolism; rn00520 Amino sugar and nucleotide sugar metabolism; rn01100 Metabolic pathways; rn01110 Biosynthesis of secondary metabolites